Decrease, Proliferating Cell Nuclear Antigen
Key event 2346, AOP-Wiki

Level of organisation: Molecular
Upstream events: Upregulation, growth arrest and DNA-damage-inducible beta a
Downstream events: Increase, Cell cycle disruption

Part of:
- DBDPE-induced DNA damage increase in liver leading to Non-alcoholic fatty liver disease via liver steatosis and inhibition of regeneration (AOP 591, as key event)